CDC42 (cell division cycle 42 (GTP binding protein, 25kDa))
Signalling relations curated in SPIKE. Organism: Homo sapiens.

- Member of: Rho GTPases (family)
- Upstream: RALBP1 inhibits (-) CDC42 by physical interaction [Mott 2010, PMID 21686269]
- Upstream: miR-29 inhibits (-) CDC42 [Park 2009, PMID 19079265]
- Upstream: MIR29C inhibits (-) CDC42. Luciferase activity assay [Park 2009, PMID 19079265]
- Upstream: MIR29A inhibits (-) CDC42. Luciferase activity assay [Park 2009, PMID 19079265]
- Upstream: MIR29B2 inhibits (-) CDC42 by mrna stability [Wan 2011, PMID 21741842] [Park 2009, PMID 19079265]
- Upstream: MIR29B1 inhibits (-) CDC42 by mrna stability [Wan 2011, PMID 21741842] [Park 2009, PMID 19079265]
- Upstream: ARHGEF19 activates (+) CDC42 [Wang 2004, PMID 15485661]
- Upstream: ECT2 activates (+) CDC42. ECT2 is a guanine nucleotide exchange factor (GEF) of the Rho GTPases RhoA and Cdc42 [Oceguera-Yanez 2005, PMID 15642749]
- Upstream: RACGAP1 inhibits (-) CDC42. RACGAP1 belongs to the family of GTPase-activating proteins (GAPs) that bind activated forms of Rho GTPases and stimulate GTP hydrolysis. Through this catalytic function, Rho GAPs negatively regulate Rho-mediated signals. [Narumiya 2004, PMID 15190208]
- Upstream: ARHGAP19 activates (+) CDC42 [Katoh 2004, PMID 15492870]
- Upstream: SRC activates (+) CDC42 [Levi 1998, PMID 9626657]
- Upstream: ARHGEF7 activates (+) CDC42 [Gu 2006, PMID 16983070]
- Downstream: CDC42 activates (+) WASL by physical interaction [Carlier 2000, PMID 10781580]
- Downstream: CDC42 activates (+) MAP3K4 by physical interaction [Fanger 1997, PMID 9305638]
- Downstream: CDC42 activates (+) DIAPH3 [Narumiya 2004, PMID 15190208]
- Downstream: CDC42 regulates (effect not stated) CDC42EP4 by physical interaction [Joberty 1999, PMID 10490598]
- Downstream: CDC42 activates (+) MAP3K1 [Seger 1995, PMID 7601337] [Fanger 1997, PMID 9305638]
- Downstream: CDC42 activates (+) PAK1 by physical interaction [Strochlic 2010, PMID 21070974] [Manser 1994, PMID 8107774]
- Interacts with: ARHGAP32 (Y2H) [PMID 20936779]; ARHGDIA (IP) [PMID 10676816, 16189514, 17353931]; HERC2 (Y2H) [PMID 20936779]; MCM3AP (Y2H) [PMID 20936779]; WASL (Y2H) [PMID 15834156, 17145710]; UNC119 (IP) [PMID 16169070]; IQGAP1 (Y2H) [PMID 8670801, 17145710]; ARHGEF7 [PMID 16983070]; BRD10 (Y2H) [PMID 20936779]; GDI1 (IP) [PMID 16713569]; S100A9 (Y2H) [PMID 20936779]; ARHGAP24 (Y2H) [PMID 17145710]; RPS6KB1 [PMID 11438723]; RPL22 (Y2H) [PMID 20936779]; NGEF [PMID 18256687]; BNIP2 (IP) [PMID 16189514]; BAIAP2 (IP) [PMID 16713569]; FMNL2 (Y2H) [PMID 20936779]; RAP1GDS1 (Y2H) [PMID 20936779]; RAC2 (IP) [PMID 16189514]; ERG28 (IP) [PMID 16169070]; PTPN2 (Y2H) [PMID 17145710]; CDC42EP4 (Y2H) [PMID 20936779]; ARHGEF11 (Y2H) [PMID 20936779]; PRKCI (Y2H) [PMID 17145710]
- Interacts with: EIF2AK2 [PMID 7738010]; PAK5 (IP) [PMID 16189514]; MARK4 (Y2H) [PMID 17145710]; ARRB1 (Y2H) [PMID 20936779]; PAK6 (IP) [PMID 16189514]; PIK3R1 [PMID 7629060]; PARD3 (IP) [PMID 16189514]; VRK2 (Y2H) [PMID 20936779]; WAS (IP) [PMID 8625410, 16189514]; VAV1 (IP) [PMID 16189514, 18511940]; UBC (Y2H) [PMID 20936779]; MOB1A (Y2H) [PMID 17145710]; ZNF175 (Y2H) [PMID 20936779]; EEF1G (IP) [PMID 16169070]; ARHGAP1 (IP) [PMID 9846874, 16189514]; IQGAP2 [PMID 8702968]; CDC42EP1 (IP) [PMID 16189514]; RAB35 [PMID 19289122]; SH3D19 (Y2H) [PMID 20936779]; DOCK8 (IP) [PMID 16189514]; CSN2 (Y2H) [PMID 20936779]; UBR1 (IP) [PMID 16169070]; PAK1 (Y2H) [PMID 7744004, 17145710]; PAK2 (Y2H) [PMID 17145710]; PAK3 (Y2H) [PMID 20936779]
- Interacts with: CDC42BPA (Y2H) [PMID 17145710]; SYNE1 (Y2H) [PMID 20936779]; ARRB2 (Y2H) [PMID 20936779]; PDE6D (IP) [PMID 16169070]; KAT5 (IP) [PMID 16169070]; DIAPH2 (Y2H) [PMID 20936779]; CDC42EP3 (IP) [PMID 16189514]; SH2D1A [PMID 16983070]; CDC42EP2 (Y2H) [PMID 20936779]; TNK2 (IP) [PMID 16189514]; LCK (Y2H) [PMID 17145710]; CDC42BPG (Y2H) [PMID 17145710]; CDC42SE1 (Y2H) [PMID 20936779]; MYO9A (IP) [PMID 16169070]; MYO6 (Y2H) [PMID 20936779]; NCF2 (IP) [PMID 7738010, 16189514]; SRGAP1 (IP) [PMID 16189514]; RIF1 (Y2H) [PMID 17145710]; TRAF6 (Y2H) [PMID 17145710]; PAK4 (IP) [PMID 16189514, 17353931]; OAT (Y2H) [PMID 17145710]; TP53 (IP) [PMID 16169070, 16713569]; DEF6 (IP) [PMID 16189514]; PARD6A (IP) [PMID 16189514]; TRIP10 (IP) [PMID 10713100, 16189514]
- Interacts with: RPL23 (Y2H) [PMID 20936779]; PARD6G (Y2H) [PMID 17145710]; PARD6B (Y2H) [PMID 17145710]; COX1 (Y2H) [PMID 20936779]; CDC42BPB (Y2H) [PMID 20936779]; ITSN1 (Y2H) [PMID 17145710]; LRIF1 (Y2H) [PMID 16169070]; ST13 (Y2H) [PMID 20936779]